A KEGG ortholog group

## Pathways
- Meiosis - yeast (map04113)

## Functional classification
- KEGG Orthology (KO) > Brite Hierarchies > Protein families: genetic information processing > Chromosome and associated proteins
- Chromosome and associated proteins > Eukaryotic type > Meiosis-specific proteins > DSB formation-related proteins

The ortholog described above: meiosis-specific protein
KEGG ortholog K12778
Symbol: HORMAD, HOP1

## Genes in model organisms
- Homo sapiens (human): HORMAD2, HORMAD1
- Mus musculus (house mouse): Hormad1, Hormad2
- Saccharomyces cerevisiae (budding yeast): HOP1
- Arabidopsis thaliana (thale cress): ASY1
- Rattus norvegicus (rat): Hormad1, Hormad2
- Danio rerio (zebrafish): hormad1, zte38
- Oryza sativa japonica (Japanese rice): ASY1

## References
- Hochwagen A and Amon A. Checking your breaks: surveillance mechanisms of meiotic recombination. Curr Biol 16:R217-28 (2006) doi:10.1016/j.cub.2006.03.009
- Tripathi P et al. Selective binding of meiosis-specific yeast Hop1 protein to the holliday junctions distorts the DNA structure and its implications for junction migration and resolution. J Mol Biol 364:599-611 (2006) doi:10.1016/j.jmb.2006.08.096
